Pathway: 1,4-dihydroxy-2-naphthoate biosynthesis
Organism: Staphylococcus aureus (strain Newman)

Class: Quinol/quinone metabolism

Sub-pathway: 1,4-dihydroxy-2-naphthoate from chorismate
Step 2 of 7: 2-succinyl-5-enolpyruvyl-6-hydroxy-3-cyclohexene-1-carboxylate synthase, gene menD (NWMN_0913), UniProt A6QFQ3, EC 2.2.1.9
  isochorismate + 2-oxoglutarate + H(+) = 5-enolpyruvoyl-6-hydroxy-2-succinyl-cyclohex-3-ene-1-carboxylate + CO2 [RHEA:25593]
  Cofactors: Mg(2+), Mn(2+), thiamine diphosphate
  Evidence for the pathway: by sequence model
Step 5 of 7: 2-succinylbenzoate--CoA ligase, gene menE (NWMN_1686), UniProt A6QHX6, EC 6.2.1.26
  2-succinylbenzoate + ATP + CoA = 2-succinylbenzoyl-CoA + AMP + diphosphate [RHEA:17009]
  Function: Converts 2-succinylbenzoate (OSB) to 2-succinylbenzoyl-CoA (OSB-CoA).
  Evidence for the pathway: by sequence model
